One lipid class (a kind of Ceramide), from SwissLipids.
SMILES: CC(C)CCCCCCCCCC[C@@H](O)[C@@H](O)[C@H](CO)NC([*])=O

This is Ceramide (iso-t17:0).